Cyclopenta[cd]pyrene
KEGG compound C19173

## Properties
* Formula: C18H10
* Exact mass: 226.0783
* Mol weight: 226.27

## Cross-references
* CAS: 27208-37-3
* PubChem: 124489845
* ChEBI: 82279
